Caption: Biosynthetic pathways of three classes of volatile compounds in grapes. Metabolism and pathway names are italicized, whereas volatiles are in pink shadow. Abbreviations: G3P, glyceraldehyde 3-phosphate; PEP, phosphoenolpyruvic acid; Acetyl-CoA, acetyl coenzyme-A; TCA, tricarboxylic acid cycle; DMAPP, dimethylallyl pyrophosphate; IPP, isopentenyl pyrophosphate; GPP, geranyl pyrophosphate; FPP, farnesyl pyrophosphate; GGPP, geranylgeranyl pyrophosphate; Phe, l-phenylalanine; Val, valine; Leu, leucine; Ile, isoleucine.
Paper: Attenuated UV Radiation Alters Volatile Profile in Cabernet Sauvignon Grapes under Field Conditions. Di Liu, et al. Molecules. 2015 Sep;20(9):16946-16969. PMC6331812, Figure 1
Pathway figure: Biosynthetic pathways of three classes of volatile compounds in grapes
